One subsystem of OptFlux repository model iAbaylyiV4, a genome-scale metabolic model of Acinetobacter baylyi ADP1: 1 reaction and 1 gene.
The model file names no subsystems; reactions are grouped by the subsystem or pathway that their identifiers have in BiGG, VMH, KEGG or MetaCyc, so a group may be only a fragment of its pathway.

reaction | equation | compartment | EC | gene rule | PMID
diacylglycerol kinase | 1,2-diacylglycerol + atp -> generic l-phosphatidate for triacylglycerols + adp | cytosol | - | ACIAD_RS12790 | -

Subsystem: phosphatidate metabolism, as a signaling molecule